# Epimelibiose
KEGG compound C05400
Also called: 6-O-(alpha-D-Galactopyranosyl)-D-mannopyranose

## Properties
- Formula: C12H22O11
- Exact mass: 342.1162
- Mol weight: 342.30

## Reactions
- Epimelibiose + H2O <=> D-Mannose + D-Galactose (R01329, EC 3.2.1.22)

## Pathways
- Galactose metabolism (map00052)

## Comment
- Same as: G10529

## Cross-references
- CAS: 17296-19-4
- PubChem: 7767
- ChEBI: 153890 4808
- J-GLOBAL: J92.817H
